MNXR200961: reaction in the MetaNetX namespace

Reaction: diphosphate (MNXM11) + 2'-deoxyadenosine (MNXM625) = dADP (MNXM735047) + H2O (WATER)
Mass and charge balanced.
Compounds:
- diphosphate (MNXM11; chebi:33019), HO7P2, charge -3, SMILES [H]OP(=O)([O-])OP(=O)([O-])[O-]
- 2'-deoxyadenosine (MNXM625; chebi:17256), C10H13N5O3, charge 0, SMILES NC1=NC=NC2=C1N=CN2[C@H]1C[C@H](O)[C@@H](CO)O1
- dADP (MNXM735047; chebi:57667), C10H12N5O9P2, charge -3, SMILES NC1=NC=NC2=C1N=CN2[C@H]1C[C@H](O)[C@@H](COP(=O)([O-])OP(=O)([O-])[O-])O1
- H2O (WATER; mnx:WATER), H2O, charge 0, SMILES [H]O[H]

The same reaction in each source database:
- Rhea 67652: dADP + H2O = 2'-deoxyadenosine + diphosphate
